Pathway: hydrogen sulfide biosynthesis
Organism: Actinobacillus pleuropneumoniae serotype 7 (strain AP76)

Class: Sulfur metabolism

Sub-pathway: hydrogen sulfide from sulfite (NADPH route)
Step 1 of 1: Sulfite reductase [NADPH] hemoprotein beta-component, gene cysI (APP7_1929), UniProt B3GZ95, EC 1.8.1.2
  hydrogen sulfide + 3 NADP(+) + 3 H2O = sulfite + 3 NADPH + 4 H(+) [RHEA:13801]
  Cofactors: siroheme, [4Fe-4S] cluster
  Evidence for the pathway: by sequence model
